Automatic matches of the figure's words to Homo sapiens gene names (unchecked): APC, NELFCD

Caption: The ASHM Mechanism Can Prevent Hypersecreting Clone Expansion—at the Cost of Risk of Autoimmune DiseaseASHM T cells recognize antigens in the secretion pathway to selectively eliminate cells that secrete more than their neighbors. When overactivated, the same cells can set off a persistent immune response including B cell activation that kills much of the tissue, except for hyposecreting clones.
Paper: Endocrine Autoimmune Disease as a Fragility of Immune Surveillance against Hypersecreting Mutants. Yael Korem Kohanim, et al. Immunity. 2020 May 19;52(5):872-884.e5. PMC7237888, F4
Pathway figure: ASHM Mechanism Can Prevent Hypersecreting Clone Expansion—at the Cost of Risk of Autoimmune DiseaseASHM T cells recognize antigens in the secretion pathway to selectively eliminate cells that secrete more than their neighbors
